Reaction: Peptidoglycan subunit of Synechocystis sp. PCC8603 (MNXM146607) [side 1] = Peptidoglycan subunit of Synechocystis sp. PCC8603 (MNXM146607) [side 2]
Mass and charge balanced. Transport between compartments.
Compounds:
- Peptidoglycan subunit of Synechocystis sp. PCC8603 (MNXM146607; biggM:peptido_syn)

The same reaction in each source database:
- BiGG: Peptidoglycan subunit of Synechocystis sp. PCC8603 [periplasm] = Peptidoglycan subunit of Synechocystis sp. PCC8603 [cytosol]

Names: Flypase

Source identifiers: BiGG PPTGF_Syn
MetaNetX MNXR103141
